Organism: Homo sapiens
Source: HGNC, mainclass

Members (6):
1. MCM2, MCM3, MCM4, MCM5, MCM6, MCM7

Category: minichromosome maintenance 2-7 complex